Compound: Ethambutol
KEGG compound C06984

Properties
* Formula: C10H24N2O2
* Exact mass: 204.1838
* Mol weight: 204.31

Comment
* Same as: D07925

Cross-references
* CAS: 74-55-5
* PubChem: 9198
* ChEBI: 4877
* PDB-CCD: 95E[PDBj]
* J-GLOBAL: J5.261B
